Caption: Pathway-specific analysis of HC-induced differentially expressed genes in H4 cells: comparison of the differentially expressed genes in short-term HC exposure (12 h) and long term HC exposure (48 h) presented in canonical IL-1β signaling pathway (A and B) and in canonical TNF signaling pathway (C and D) with Ingenuity Pathway Analysis software. Red, upregulated genes; green, downregulated genes; black arrow, differentially expressed negative regulator of inflammatory response genes (TOLLIP, A20).
Paper: Hydrocortisone-induced anti-inflammatory effects in immature human enterocytes depend on the timing of exposure. Samuli Rautava, et al. Am J Physiol Gastrointest Liver Physiol. 2016 Jun 1;310(11):G920-G929. PMC4935478, F3
Pathway figure: Hydrocortisone-induced anti-inflammatory effects in immature human enterocytes depend on the timing of exposure
